Methyldopa (INN)
KEGG drug D08205
Also called: Aldomet (TN)

## Properties
- Formula: C10H13NO4
- Exact mass: 211.0845
- Mol weight: 211.21

## Efficacy
- Antihypertensive, alpha2-Adrenergic receptor agonist

## Targets
- ADRA2

## Pathways of the targets
- cGMP-PKG signaling pathway (hsa04022)
- Neuroactive ligand-receptor interaction (hsa04080)

## Interactions
- Drug interaction

## Class
- Cardiovascular agent
- DG01738  Centrally-acting antiadrenergic
- DG01456  Adrenergic receptor agonist
- DG01450  alpha-Adrenergic receptor agonist
- DG01449  alpha2-Adrenergic receptor agonist
- DG01951  Catecholamine adrenergic receptor agonist
- DG01617  Catecholamine synthesis inhibitors
- DG03231  Antihypertensive

## Classification
- Anatomical Therapeutic Chemical (ATC) classification > C CARDIOVASCULAR SYSTEM > C02 ANTIHYPERTENSIVES > C02A ANTIADRENERGIC AGENTS, CENTRALLY ACTING > C02AB Methyldopa > C02AB01 Methyldopa (levorotatory)
- Drug groups > Cardiovascular agent > DG01738  Centrally-acting antiadrenergic > DG00248  Methyldopa (levorotatory)
- Drug groups > Cardiovascular agent > DG01456  Adrenergic receptor agonist > DG01450  alpha-Adrenergic receptor agonist > DG01449  alpha2-Adrenergic receptor agonist > DG00248  Methyldopa (levorotatory)
- Drug groups > Cardiovascular agent > DG01951  Catecholamine adrenergic receptor agonist > DG00248  Methyldopa (levorotatory)
- Drug groups > Cardiovascular agent > DG01617  Catecholamine synthesis inhibitors > DG00248  Methyldopa (levorotatory)
- Drug groups > Cardiovascular agent > DG03231  Antihypertensive > DG00248  Methyldopa (levorotatory)
- Target-based classification of drugs > G Protein-coupled receptors > Rhodopsin family > Adrenaline > ADRA2

## Comment
- Peripheral aromatic L-amino acid decarboxylase inhibitors (DCI)
- Dopamine derivative
- Same as: C07194
- ATC code: C02AB01
- Chemical structure group: DG00248
- Product (DG00248): D00405<JP/US>

## Cross-references
- CAS: 555-30-6
- PubChem: 96024893
- ChEBI: 61058
- LigandBox: D08205
- J-GLOBAL: J9.247I
